Caption: Cytochrome P450 mediated regio-specific oxidation of various diterpene scaffolds leads to chemical diversity of diterpene resin acids in conifers. Example of P450s from different clades in subfamily CYP720B which yield the same products through distinct routes. *The pathway forming dehydroabietadiene from GGDP is not known in conifers. LAS levopimaradiene/abietadiene synthase, ISO isopimaradiene synthase, PIM pimaradiene synthase, diTPS diterpene synthase
Paper: P450s controlling metabolic bifurcations in plant terpene specialized metabolism. Aparajita Banerjee, et al. Phytochem Rev. 2018;17(1):81-111. PMC5842272, F9
Pathway figure: Cytochrome P450 mediated regio-specific oxidation of various diterpene scaffolds leads to chemical diversity of diterpene resin acids in conifers
